# acetoacetyl-CoA(4-)
Type: small molecule
Organism: Homo sapiens
Identifier: CHEBI:57286

Curated causal relations that act on it:
- AACS (Acetoacetyl-CoA synthetase) up-regulates the quantity of acetoacetyl-CoA(4-) (small molecule) by chemical modification.
  Evidence (PMID 37356666; Homo sapiens): Acetoacetyl-CoA synthetase (AACS) is the key enzyme in the anabolic utilization of ketone bodies (KBs) for denovo lipid synthesis, a process that bypasses citrate and ATP citrate lyase. Acetoacetyl-CoA (AcAc-CoA) synthetase (AACS) (AcAc-CoA ligase, Enzyme Commission no.: 6.2.1.16) is a cytosolic lipogenic enzyme found in many tissues involved in lipid synthesis (1, 2, 3, 4, 5, 6, 7, 8, 9, 10, 11). It catalyzes the coupling of acetoacetate (AcAc), one of the ketone bodies (KBs), to CoA in the reaction shown below to produce cytosolic AcAc-CoA.
- HADH (Hydroxyacyl-coenzyme A dehydrogenase, mitochondrial) up-regulates the quantity of acetoacetyl-CoA(4-) (small molecule) by chemical modification.
  Evidence (PMID 16176262; Homo sapiens): 3-Hydroxyacyl-CoA dehydrogenase (HAD) functions in mitochondrial fatty acid beta-oxidation by catalyzing the oxidation of straight chain 3-hydroxyacyl-CoAs.
- OXCT1 (Succinyl-CoA:3-ketoacid coenzyme A transferase 1, mitochondrial) up-regulates the quantity of acetoacetyl-CoA(4-) (small molecule) by chemical modification.
  Evidence (PMID 10964512; Homo sapiens): Succinyl-CoA:3-ketoacid-CoA transferase (SCOT2 ; EC 2.8.3.5), a mitochondrial homodimer essential for ketone body utilization, catalyzes the activation of acetoacetate to acetoacetyl-CoA.
- OXCT2 (Succinyl-CoA:3-ketoacid coenzyme A transferase 2, mitochondrial) up-regulates the quantity of acetoacetyl-CoA(4-) (small molecule) by chemical modification.
  Evidence (PMID 10964512; Homo sapiens): Succinyl-CoA:3-ketoacid-CoA transferase (SCOT2 ; EC 2.8.3.5), a mitochondrial homodimer essential for ketone body utilization, catalyzes the activation of acetoacetate to acetoacetyl-CoA.
- (S)-3-hydroxybutanoyl-CoA (small molecule) up-regulates the quantity of acetoacetyl-CoA(4-) (small molecule) as its precursor.
  Evidence (PMID 16176262; Homo sapiens): 3-Hydroxyacyl-CoA dehydrogenase (HAD) functions in mitochondrial fatty acid beta-oxidation by catalyzing the oxidation of straight chain 3-hydroxyacyl-CoAs.
- ACAT1 (Acetyl-CoA acetyltransferase, mitochondrial) up-regulates the quantity of acetoacetyl-CoA(4-) (small molecule) as its precursor.
  Evidence (PMID 31268215; Homo sapiens): The mitochondrial acetoacetyl‐CoA thiolase (commonly known as β‐ketothiolase [T2]; EC 2.3.1.9; encoded by the ACAT1 gene) is a ubiquitous and important enzyme for ketone body synthesis and degradation as well as in isoleucine catabolismIn the biosynthetic direction, thiolases catalyze the formation of a carbon‐carbon bond through a Claisen condensation mechanism (from two acetyl‐CoA molecules) and in the reverse, degradative direction a C‐C bond is broken through thiolysis (in the presence of CoA), resulting in chain shortening of the acyl chain by two carbon atoms (in case the substrate is an unbranched acyl chain) or by three atoms (in case the substrate is a 2‐methyl‐branched acyl chain), such as for example catalyzed by the T2
- acetoacetate (small molecule) up-regulates the quantity of acetoacetyl-CoA(4-) (small molecule) as its precursor.
  Evidence (PMID 37356666; Homo sapiens): Acetoacetyl-CoA synthetase (AACS) is the key enzyme in the anabolic utilization of ketone bodies (KBs) for denovo lipid synthesis, a process that bypasses citrate and ATP citrate lyase. Acetoacetyl-CoA (AcAc-CoA) synthetase (AACS) (AcAc-CoA ligase, Enzyme Commission no.: 6.2.1.16) is a cytosolic lipogenic enzyme found in many tissues involved in lipid synthesis (1, 2, 3, 4, 5, 6, 7, 8, 9, 10, 11). It catalyzes the coupling of acetoacetate (AcAc), one of the ketone bodies (KBs), to CoA in the reaction shown below to produce cytosolic AcAc-CoA.
- acetoacetic acid (small molecule) up-regulates the quantity of acetoacetyl-CoA(4-) (small molecule) as its precursor.
  Evidence (PMID 10964512; Homo sapiens): Succinyl-CoA:3-ketoacid-CoA transferase (SCOT2 ; EC 2.8.3.5), a mitochondrial homodimer essential for ketone body utilization, catalyzes the activation of acetoacetate to acetoacetyl-CoA.
- coenzyme A(4-) (small molecule) up-regulates the quantity of acetoacetyl-CoA(4-) (small molecule) as its precursor.
  Evidence (PMID 37356666; Homo sapiens): Acetoacetyl-CoA synthetase (AACS) is the key enzyme in the anabolic utilization of ketone bodies (KBs) for denovo lipid synthesis, a process that bypasses citrate and ATP citrate lyase. Acetoacetyl-CoA (AcAc-CoA) synthetase (AACS) (AcAc-CoA ligase, Enzyme Commission no.: 6.2.1.16) is a cytosolic lipogenic enzyme found in many tissues involved in lipid synthesis (1, 2, 3, 4, 5, 6, 7, 8, 9, 10, 11). It catalyzes the coupling of acetoacetate (AcAc), one of the ketone bodies (KBs), to CoA in the reaction shown below to produce cytosolic AcAc-CoA.
- ACAT1 (Acetyl-CoA acetyltransferase, mitochondrial) down-regulates the quantity of acetoacetyl-CoA(4-) (small molecule) by chemical modification.
  Evidence (PMID 31268215; Homo sapiens): The mitochondrial acetoacetyl‐CoA thiolase (commonly known as β‐ketothiolase [T2]; EC 2.3.1.9; encoded by the ACAT1 gene) is a ubiquitous and important enzyme for ketone body synthesis and degradation as well as in isoleucine catabolismIn the biosynthetic direction, thiolases catalyze the formation of a carbon‐carbon bond through a Claisen condensation mechanism (from two acetyl‐CoA molecules) and in the reverse, degradative direction a C‐C bond is broken through thiolysis (in the presence of CoA), resulting in chain shortening of the acyl chain by two carbon atoms (in case the substrate is an unbranched acyl chain) or by three atoms (in case the substrate is a 2‐methyl‐branched acyl chain), such as for example catalyzed by the T2
- HMGCS2 (Hydroxymethylglutaryl-CoA synthase, mitochondrial) down-regulates the quantity of acetoacetyl-CoA(4-) (small molecule) by chemical modification.
  Evidence (PMID 11479731; Homo sapiens): Mitochondrial 3-hydroxy-3-methylglutaryl-CoA synthase (mHMGS: EC 4.1.3.5) catalyses the first step of ketogenesis from acetyl-CoA and acetoacetyl-CoA and is considered to be the main control step in ketogenesis (Hegardt 1999).